Rnf31 (MGI:MGI:1934704)
Organism: Mus musculus
Type: Gene Ontology causal activity model

Annotated activities:
- Rnf31 acts causally upstream of or within negative regulation of necroptotic process [genetic interaction: PMID 22089168]
- Rnf31 has protein binding; input Musk [physical interaction: PMID 14678832]
Other statements:
- Rnf31 (located in cytoplasmic side of plasma membrane) [direct assay: PMID 14678832]
- Rnf31 (located in cytosol) [direct assay: PMID 14678832]